Cysteine sulfinate desulfinase (csdA, b2810, UniProt Q46925); also called CSD

Organism: Escherichia coli K-12 MG1655
EC: 2.8.1.7, 3.13.1.-, 4.4.1.16
General function: Involved in metabolic process
Specific function: Catalyzes the removal of elemental sulfur and selenium atoms from L-cysteine, L-cystine, L-selenocysteine, and L- selenocystine to produce L-alanine. L-cysteine sulfinic acid is the best substrate. Functions as a selenium delivery protein in the pathway for the biosynthesis of selenophosphate

Metabolites:
3-Sulfinoalanine; Hydrogen ion; L-Alanine; Sulfur dioxide

Gene Ontology:
Function: binding; catalytic activity; cofactor binding; cysteine desulfurase activity; pyridoxal phosphate binding; sulfurtransferase activity; transferase activity; transferase activity, transferring sulfur-containing groups
Process: biosynthetic process; cellular biosynthetic process; cofactor biosynthetic process; iron-sulfur cluster assembly; metabolic process; metallo-sulfur cluster assembly

References:
PMID 9278503, PMID 16738553, PMID 10829016, PMID 10739946, PMID 9278392